# Cytokinetic bridge;Microtubules
Organism: Homo sapiens
Source: HPA subcellular, main location

Members (8):
- CHMP4C, EVC2, KIF18A, MRRF, MTUS2, RABIF, SLC29A4, TUBB